Control of Bone Mass and Remodeling by PTH Receptor Signaling in Osteocytes
Control of Bone Mass and Remodeling by PTH Receptor Signaling in Osteocytes. Charles A. O'Brien, et al. PLoS One. 2008;3(8):e2942. PMC2491588, Figure 7

In the proposed model, PTHR1 signaling in osteocytes activates at least two distinct pathways: one leading to increased bone mass and the other leading to increased bone remodeling. Suppression of Sost/sclerostin and activation of LRP5 signaling increase osteoblast numbers and are required for the increase in bone mass. The elevation of bone resorption is independent of the Sclerostin/LRP5 pathway. The question mark indicates uncertainty of the cellular source of RANKL and M-CSF (osteocytes versus stromal/osteoblastic cells).

Text mining of the figure suggests these Homo sapiens genes: PTH1R, SOST, LRP5, FBN1, CSF1, TNFSF11
